Ortholog: TRAF3-interacting protein 1
KEGG ortholog K19680
Symbol: TRAF3IP1, IFT54

## Diseases
Senior-Loken syndrome (H00538)

## Functional classification
KEGG Orthology (KO) > Brite Hierarchies > Protein families: signaling and cellular processes > Cilium and associated proteins
Cilium and associated proteins > Primary cilia and associated proteins > Intraflagellar transport (IFT) complex B2

## Genes in model organisms
Homo sapiens (human): IFT54
Mus musculus (house mouse): Ift54
Drosophila melanogaster (fruit fly): IFT54
Caenorhabditis elegans (nematode): dyf-11
Rattus norvegicus (rat): Ift54
Danio rerio (zebrafish): ift54

## References
Morris JA et al. DISC1 (Disrupted-In-Schizophrenia 1) is a centrosome-associated protein that interacts with MAP1A, MIPT3, ATF4/5 and NUDEL: regulation and loss of interaction with mutation. Hum Mol Genet 12:1591-608 (2003) doi:10.1093/hmg/ddg162
